M24: Methionyl aminopeptidase
Class: enzyme

Members:
Methionyl aminopeptidase 1: METAP1 (methionyl aminopeptidase 1)
Methionyl aminopeptidase 2: METAP2 (methionyl aminopeptidase 2)
Methionyl aminopeptidase type 1D (mitochondrial): METAP1D (methionyl aminopeptidase type 1D, mitochondrial)
peptidase D: PEPD (peptidase D)
X-prolyl aminopeptidase 1: XPNPEP1 (X-prolyl aminopeptidase 1)
X-prolyl aminopeptidase 2: XPNPEP2 (X-prolyl aminopeptidase 2)
X-prolyl aminopeptidase 3: XPNPEP3 (X-prolyl aminopeptidase 3)